Network: BMP9/10 signaling pathway
KEGG network element N01426, Homo sapiens
Type: Reference

Definition:
BMP9/10 -> ((BMPR2,ACVR2A)+ACVRL1) -> (SMAD1,SMAD5,SMAD9) == SMAD4

Steps:
Step 1: BMP9/10 (GDF2, BMP10) activates ((BMPR2,ACVR2A)+ACVRL1) ((BMPR2, ACVR2A)+ACVRL1).
Step 2: ((BMPR2,ACVR2A)+ACVRL1) activates (SMAD1,SMAD5,SMAD9).
Step 3: (SMAD1,SMAD5,SMAD9) forms a complex with SMAD4.

Genes:
GDF2; growth differentiation factor 2 (GeneID 2658)
BMP10; bone morphogenetic protein 10 (GeneID 27302)
BMPR2; bone morphogenetic protein receptor type 2 (GeneID 659)
ACVR2A; activin A receptor type 2A (GeneID 92)
ACVRL1; activin A receptor like type 1 (GeneID 94)
SMAD1; SMAD family member 1 (GeneID 4086)
SMAD5; SMAD family member 5 (GeneID 4090)
SMAD9; SMAD family member 9 (GeneID 4093)
SMAD4; SMAD family member 4 (GeneID 4089)

Network maps:
TGFB signaling (nt06507)

Pathways:
TGF-beta signaling pathway (hsa04350)

References:
Wakefield LM and Hill CS. Beyond TGFbeta: roles of other TGFbeta superfamily members in cancer. Nat Rev Cancer 13:328-41 (2013) doi:10.1038/nrc3500
Katagiri T and Watabe T. Bone Morphogenetic Proteins. Cold Spring Harb Perspect Biol 8:a021899 (2016) doi:10.1101/cshperspect.a021899
Bernabeu C et al. Potential Second-Hits in Hereditary Hemorrhagic Telangiectasia. J Clin Med 9:E3571 (2020) doi:10.3390/jcm9113571
